SEED subsystem: Rubrerythrin

Rubrerythrin (Rbr) is a nonheme iron protein that protects many air-sensitive bacteria against oxidative stress and reactive nitrogen species (within leukocyte secretory granules). Rubrerythrins and related oxido-reductases are combined in this SS.